Reaction: L-leucine (MNXM1106761) + H(+) (MNXM1) + (indol-3-yl)acetate (MNXM383) = N-(indole-3-acetyl)-L-leucine (MNXM726476) + H2O (WATER)
Mass and charge balanced.
Compounds:
- L-leucine (MNXM1106761; chebi:57427), C6H13NO2, charge 0, SMILES CC(C)C[C@H]([NH3+])C(=O)[O-]
- H(+) (MNXM1; mnx:PROTON), H, charge 1, SMILES [H+]
- (indol-3-yl)acetate (MNXM383; chebi:30854), C10H8NO2, charge -1, SMILES O=C([O-])CC1=CNC2=C1C=CC=C2
- N-(indole-3-acetyl)-L-leucine (MNXM726476; chebi:71675), C16H20N2O3, charge 0, SMILES CC(C)C[C@H](NC(=O)CC1=CNC2=CC=CC=C12)C(=O)O
- H2O (WATER; mnx:WATER), H2O, charge 0, SMILES [H]O[H]

The same reaction in each source database:
- MetaCyc: (indol-3-yl)acetyl-L-leucine + H2O => (indol-3-yl)acetate + L-leucine
- ModelSEED: H2O + IAA-Leu = L-Leucine + Indoleacetate
- ModelSEED: L-Leucine + Indoleacetate = H2O + IAA-Leu

Names: IAA-Leu conjugate hydrolase; RXN-2945; RXN-2982.c; RXN-2982.r; reac_716
EC numbers: 3.5.1.-; 3.5.1.M7
Source identifiers: MetaCyc RXN-2982, ModelSEED rxn23828, ModelSEED rxn23829, ModelSEED rxn30812
MetaNetX MNXR121651
